Decreased spermatogenesis leads to Decrease, Reproduction
Key event relationship 2623, AOP-Wiki
Upstream event: Decreased spermatogenesis
Downstream event: Decrease, Reproduction

Part of:
- Ionizing radiation leads to reduced reproduction in Eisenia fetida via reduced spermatogenesis and cocoon hatchability (AOP 444)